Atp8a1 (MGI:MGI:1330848)
Organism: Mus musculus
Type: Gene Ontology causal activity model

Annotated activities:
- Atp8a1 has protein binding; input Cdc50a [PMID 23269685]